# CITED4
Organism: Homo sapiens
Identifier: Q96RK1
Protein name: Cbp/p300-interacting transactivator 4

Regulation collected from pathway and interaction resources:
- Binding partners, no direction known: EP300 [HPRD, Lit-BM-17; PMID 11744733]

Intercellular roles and location: intracellular